CTSC: pathway-derived functional interactions
Reactome functional interaction network. Organism: Homo sapiens.

CTSC is acted on by [catalysis] CSNK1D.
CTSC is acted on by [expression control] MYC.
CTSC is functionally linked, without direction, to [same complex, same reaction] TRAPPC2B.
CTSC is functionally linked, without direction, to [same complex, shared input] GOLGA2, GORASP1, LMAN1, RAB1A, SAR1B, SEC13, SEC16A, SEC16B, SEC22B, SEC23A, SEC23IP, SEC24A, SEC24B, SEC24C, SEC24D, SEC31A, TFG, TRAPPC1, TRAPPC10, TRAPPC2L, TRAPPC3, TRAPPC4, TRAPPC5, TRAPPC6A, TRAPPC6B, TRAPPC9, USO1.
CTSC is functionally linked, without direction, to [shared input] BET1, GOSR2, SCFD1, STX5.